Organism: Homo sapiens

Regulation collected from pathway and interaction resources:
1. Binding partners, no direction known: TAX1BP1 [HuRI, IntAct; PMID 25416956, 32296183]

Intercellular roles and location: intracellular

Target: NMRK1
Identifier: Q9NWW6
Protein name: Nicotinamide riboside kinase 1